Muscle cell-specific SWI/SNF ATP-dependent chromatin remodeling complex, ACTL6A-ARID1A-SMARCA4 variant
Organism: Mus musculus
Complex Portal accession: CPX-1241
Also called: muscle cell-specific SWI/SNF ATP-dependent chromatin remodelling complex; muscle cell-specific mammalian SWI/SNF complex; muscle cell-specific SWI/SNF ATP-dependent chromatin remodeling complex; muscle cell-specific BAF ATP-dependent chromatin remodelling complex; muscle cell-specific SWI/SNF complex; muscle cell-specific SWItch/Sucrose Non-Fermentable complex; muscle cell-specific BAF complex; muscle cell-specific BRG1-associated factors complex; muscle cell-specific BRM-associated factors complex; muscle cell-specific mSWI/SNF complex

An ATP-dependent chromatin remodeling complex which is recruited to promoters and enhancers of target genes in muscle cells and alters chromatin structure. The precise process is undefined but the complex appears to reduce the superhelicity of the promoter region DNA around nucleosomes and may produce short DNA loops that are detached from the the nucleosomes, enabling access to the promoter region for a range of transcription factors and the pre-initiation complex (PIC). The complex also plays a role in double-strand break and nucleotide excision repair mechanisms and in the decatenation of newly replicated sister chromatids, a requirement for proper chromosome segregation during mitosis. Also targeted to chromatin by phosphatidylinositol-4,5-bisphosphate which promotes the complex binding to actin filaments. The complex additionally interacts with a range of nuclear receptors and the vitamin D receptor (Vdr, P48281) via Smarcd subunits. SWI/SNF complexes containing DPF3 are specific to muscle cells where they play an essential role in the development of heart and skeletal muscle cells. Also found in brown adipocytes where they regulate gene-expression of brown fat-selective genes. Acts as transcriptional repressor of neuronal genes in non-neuronal cells by interacting with the REST repressor complex and histone deacetylases (HDACs). In this variant of the complex transcriptional repression is probably driven by the presence of the Arid1a subunit. The SWI/SNF complexes have been reported as consisting of 8 to 14 subunits. It is likely that the two ATPases, Smarca2/Brm (CPX-1240) and Smarca4/Brg1 (this complex) do not co-occur in the same complex. Smarcd1 (Baf60a) and Smarcd2 (Baf60b) also may not co-occur. The following proteins may be associated with SWI/SNF (BAF) complex variants, with one or more from each family present in any given complex: Dpf2/Baf45d (Q61103), Brd9 (Q3UQU0), Ss18 (Q62280), Bcl11a (Q9QYE3), Bcl11b (Q99PV8), Bcl7a (Q9CXE2), Bcl7b (Q921K9), Bcl7c (O08664). Mutations in several subunits affect tissue and developmental processes such as nervous system and cardiac development and maintenance of pluripotency resulting in tumorigenesis or the development of intellectual disorders.

Properties: MW approximately 2 MDa. May contain 2 instances of each subunit as calculated total MW for all subunits is approximately 1 MDa. While the complex is recruited to chromatin by lineage-specific transcription factors it also binds directly to the DNA via several of its subunits, such as Arid1a, Smarcb1 and Smarce1. Smarce1 also has DNA binding-bending activity. Dpf3 specifically binds acetylated histones 3 and 4: H3K14ac, H3K9ac, H4K5ac, H4K8ac, H4K12ac and H4K16ac.

Gene Ontology: regulation of G1/S transition of mitotic cell cycle (GO:2000045); positive regulation of double-strand break repair (GO:2000781); regulation of nucleotide-excision repair (GO:2000819); SWI/SNF complex (GO:0016514); chromatin remodeling (GO:0006338); double-stranded DNA binding (GO:0003690); ATPase activity (GO:0016887); chromatin (GO:0000785); regulation of mitotic metaphase/anaphase transition (GO:0030071); ATP binding (GO:0005524); DNA binding, bending (GO:0008301); phosphatidylinositol-4,5-bisphosphate binding (GO:0005546); positive regulation of cell differentiation (GO:0045597); regulation of transcription from RNA polymerase II promoter (GO:0006357); regulation of G0 to G1 transition (GO:0070316); positive regulation of myoblast differentiation (GO:0045663); ATPase-dependent chromatin remodeler activity (GO:0140658)

Components:
- Arid1a (AT-rich interactive domain-containing protein 1A, UniProt A2BH40)
- Smarce1 (SWI/SNF-related matrix-associated actin-dependent regulator of chromatin subfamily E member 1, UniProt O54941)
- Dpf3 (Zinc finger protein DPF3, UniProt P58269)
- Actb (Actin, cytoplasmic 1, UniProt P60710)
- Smarcc1 (SWI/SNF complex subunit SMARCC1, UniProt P97496)
- Smarca4 (SWI/SNF-related matrix-associated actin-dependent regulator of chromatin subfamily A member 4, UniProt Q3TKT4)
- Smarcd1 (SWI/SNF-related matrix-associated actin-dependent regulator of chromatin subfamily D member 1, UniProt Q61466)
- Smarcd3 (SWI/SNF-related matrix-associated actin-dependent regulator of chromatin subfamily D member 3, UniProt Q6P9Z1)
- Smarcc2 (SWI/SNF complex subunit SMARCC2, UniProt Q6PDG5)
- Smarcd2 (SWI/SNF-related matrix-associated actin-dependent regulator of chromatin subfamily D member 2, UniProt Q99JR8)
- Smarcb1 (SWI/SNF-related matrix-associated actin-dependent regulator of chromatin subfamily B member 1, UniProt Q9Z0H3)
- Actl6a (Actin-like protein 6A, UniProt Q9Z2N8)

EC: 3.6.4
Evidence: biological system reconstruction evidence based on inference from background scientific knowledge used in manual assertion (ECO:0005547)
References: PMID 11790558, PMID 18809673, PMID 23644491, PMID 11073988, PMID 9843504, PMID 28408647, PMID 10884406, PMID 9845365, PMID 12620226